2,2',4,4'-tetrahydroxybenzophenone
Gallus gallus, Comparative Toxicogenomics Database, MeSH C035476

Interactions in context:
- 2,2',4,4'-tetrahydroxybenzophenone binds to and results in increased activity of AR protein (PMID 33049310)
- 2,2',4,4'-tetrahydroxybenzophenone binds to and results in increased activity of ESR1 protein (PMID 33049310)
